Relations of Homo sapiens BMPR2 in Comparative Toxicogenomics Database, through Pathway Commons
Gene-to-gene relations here were derived automatically, often by joining two papers through a shared chemical. They need not mean that one gene acts on the other.

BMPR2 controls expression of ID1.
BMPR2 has its expression controlled by NOG [PMID 27188386]; TGFB1 [PMID 30165855].
BMPR2 has its state changed by AQP7 [PMID 11972053, 32406909]; AQP9 [PMID 11972053, 19341753, 32406909]; AS3MT [PMID 28537708, 32406909]; CTSL [PMID 23968587, 32406909]; GSTO1 [PMID 16930657, 32406909]; PNP [PMID 12928150, 19248796, 32406909]; SLCO1B1 [PMID 16479312, 32406909].
BMPR2 is affected by 17beta-estradiol [PMID 30165855]; 2,3,7,8-tetrachlorodibenzodioxine [PMID 12377990, 21354282, 29704546, 32109520, 34747641]; 2-methylcholine [PMID 21179406]; Aflatoxin B2 alpha [PMID 30157460]; Arsenic [PMID 24675094]; Arsenic Trioxide [PMID 20458559]; CGS 15943 [PMID 25633564]; CH-223191 [PMID 29704546]; Enterolactone [PMID 19167446]; Mercury [PMID 19937285]; N(alpha)-methyl-L-tryptophan [PMID 31054353]; Resveratrol [PMID 19167446]; Rutecarpine [PMID 25633564]; Silver [PMID 26014281]; aflatoxin B1 [PMID 30157460]; all-trans-retinoic acid [PMID 21934132, 33167477]; aristolochic acid A [PMID 33212167]; arsenite(3-) [PMID 32406909]; benzo[a]pyrene [PMID 20064835, 20106945, 21632981, 27901495, 30157460]; benzo[e]pyrene [PMID 30157460]; butanal [PMID 26079696]; cobalt dichloride [PMID 19320972]; coumestrol [PMID 19167446]; crotonaldehyde [PMID 20471460]; cyclosporin A [PMID 25562108, 27989131].
BMPR2 is affected by dorsomorphin [PMID 27188386]; ethyl methanesulfonate [PMID 23649840]; iloprost [PMID 20522807]; kenpaullone [PMID 25633564]; mercury dichloride [PMID 27188386]; methapyrilene [PMID 30157460]; methylarsonous acid [PMID 22108045]; methylmercury chloride [PMID 28001369]; paracetamol [PMID 22230336]; perfluorooctane-1-sulfonic acid [PMID 27153767]; phenylmercury acetate [PMID 27188386]; potassium chromate [PMID 22714537]; simvastatin [PMID 16297860]; sunitinib [PMID 31533062]; taurine [PMID 16579726]; testosterone [PMID 34719554]; urethane [PMID 28818685]; valproic acid [PMID 23179753, 27188386]; vorinostat [PMID 26272509, 27188386]; zoledronic acid [PMID 20977926].
BMPR2 is in a complex with BMP7 [PMID 11752591, 15871923]; G3BP1.